Text mining of the figure suggests these Homo sapiens genes: RHOA, ARHGAP6, NET1, MAGI1

Caption: Our data showed that PDZ2 and PDZ3 of MAGI1 bind preferentially to the C-termini of NET1 (green) and ARHGAP6 (red), respectively. NET1 is a guanine nucleotide exchange factor (GEF), which transfers a phosphate group (PO) to the small GTPase RhoA, which in its GTP-bound form (yellow) is predominantly associated with the membrane and stimulates downstream signalling pathways. ARHGAP6 is a GTPase-activating protein (GAP), which induces RhoA to release a phosphate group, resulting in the shutdown of RhoA signalling. Inactivated GDP-bound RhoA (blue) is mostly present in the cytoplasm. This indicates that MAGI1 recruits, via two adjacent PDZ domains, one activator and one inhibitor of the RhoA signalling pathway. Remarkably, the four last residues of the two proteins NET1 and ARHGAP6 are identical, hence the distinct binding preferences of the two C-terminal peptides for PDZ2 and PDZ3 must be defined by residues upstream.
Paper: Putting into Practice Domain-Linear Motif Interaction Predictions for Exploration of Protein Networks. Katja Luck, et al. PLoS One. 2011;6(11):e25376. PMC3206016, Figure 9
Pathway figure: Putting into Practice Domain-Linear Motif Interaction Predictions for Exploration of Protein Networks
